ABHD5 (Homo sapiens): relations recorded in Comparative Toxicogenomics Database
Pathway Commons computed the links between genes from records about chemicals. Many just mean that two genes share a chemical or a treatment in the cited papers.

ABHD5 has its expression controlled by INS [PMID 28628672]; NOG [PMID 27188386]; PPARA [PMID 19710929].
ABHD5 has its state changed by ABCC1 [PMID 12018890, 23052202, 26598702]; AQP9 [PMID 15336539, 16968895, 19100828, 23563754, 25953102, 26598702]; CSF3 [PMID 22940758, 26598702]; SLC2A1 [PMID 17064664, 26598702].
ABHD5 is affected by 2,3,7,8-tetrachlorodibenzodioxine [PMID 15328365, 19684285, 34747641]; 3-isobutyl-1-methyl-7H-xanthine [PMID 28628672]; 4,4'-sulfonyldiphenol [PMID 28628672]; 5-aza-2'-deoxycytidine [PMID 23300844]; Arsenic Trioxide [PMID 26598702]; Bisphenol B [PMID 34186270]; Lactic Acid [PMID 30851411]; N(alpha)-methyl-L-tryptophan [PMID 31054353]; acrylamide [PMID 30807115, 32763439]; aflatoxin B1 [PMID 19770486, 22100608, 27153756]; aristolochic acid A [PMID 33212167]; benzo[a]pyrene [PMID 19770486, 21632981, 21715664, 22300585, 22316170, 26238291]; benzo[a]pyrene diol epoxide I [PMID 20018196]; bisphenol A [PMID 28628672, 31601247]; cadmium atom [PMID 35301059]; cisplatin [PMID 23300844, 27392435]; copper(II) sulfate [PMID 19549813]; cyclosporin A [PMID 20106945, 25562108, 27989131]; dexamethasone [PMID 25047013, 28628672]; dicrotophos [PMID 28302478]; dorsomorphin [PMID 27188386]; doxorubicin [PMID 29803840]; ethyl methanesulfonate [PMID 23649840]; formaldehyde [PMID 23649840]; indometacin [PMID 28628672].
ABHD5 is affected by isotretinoin [PMID 20436886]; levonorgestrel [PMID 19074003]; menadione [PMID 20044591]; methyl methanesulfonate [PMID 23649840]; methylarsonous acid [PMID 23487506]; methylisothiazolinone [PMID 31629900]; methylmercury chloride [PMID 28001369]; nickel atom [PMID 24768652]; paracetamol [PMID 21420995, 33387578]; phenobarbital [PMID 19159669, 23091169]; pirinixic acid [PMID 19710929]; progesterone [PMID 20864642]; quercetin [PMID 21632981]; raloxifene hydrochloride [PMID 14699072]; sodium arsenite [PMID 28589171]; testosterone undecanoate [PMID 19074003]; urethane [PMID 28818685]; valproic acid [PMID 23179753, 25716160, 25979313, 26272509, 27188386, 29501571]; zinc sulfate [PMID 16330358].
ABHD5 is in a complex with PNPLA2.